Organism: Homo sapiens

Receptors in cell-cell communication lists:
- FZD5 (Frizzled-5): listed by CellCall (via LIANA), CellTalkDB, ConnectomeDB2025, LIANA consensus, NicheNet v2, connectomeDB2020; secreted ligand; PMID 28840375
- BMPR1A (Bone morphogenetic protein receptor type-1A): listed by NicheNet v1; predicted
- CDH1 (Cadherin-1): listed by NicheNet v1; predicted
- DCC (Netrin receptor DCC): listed by NicheNet v1; predicted
- MYOC (Myocilin): listed by Cellinker (via LIANA)
- WNT1 (Proto-oncogene Wnt-1): listed by OmniPath ligrecextra; inhibition; PMID 10654605
- WNT10A (Protein Wnt-10a): listed by OmniPath ligrecextra; inhibition
- WNT10B (Protein Wnt-10b): listed by OmniPath ligrecextra; inhibition
- WNT16 (Protein Wnt-16): listed by OmniPath ligrecextra; inhibition
- WNT2 (Protein Wnt-2): listed by OmniPath ligrecextra; inhibition
- WNT2B (Protein Wnt-2b): listed by OmniPath ligrecextra; inhibition
- WNT3 (Proto-oncogene Wnt-3): listed by OmniPath ligrecextra; inhibition
- WNT3A (Protein Wnt-3a): listed by OmniPath ligrecextra; inhibition; PMID 17462603
- WNT4 (Protein Wnt-4): listed by OmniPath ligrecextra; inhibition; PMID 9853965
- WNT6 (Protein Wnt-6): listed by OmniPath ligrecextra; inhibition
- WNT7A (Protein Wnt-7a): listed by OmniPath ligrecextra; inhibition
- WNT7B (Protein Wnt-7b): listed by OmniPath ligrecextra; inhibition
- WNT8A (Protein Wnt-8a): listed by OmniPath ligrecextra; inhibition
- WNT8B (Protein Wnt-8b): listed by OmniPath ligrecextra; inhibition
- WNT9A (Protein Wnt-9a): listed by OmniPath ligrecextra; inhibition
- WNT9B (Protein Wnt-9b): listed by OmniPath ligrecextra; inhibition

Ligand: SFRP2
Protein name: Secreted frizzled-related protein 2